MNXR167821: reaction in the MetaNetX namespace

Reaction: hexadecanoate (MNXM108) + H(+) (MNXM1) + 2-hexadecanoyl-sn-glycero-3-phosphocholine (MNXM481111) = 1,2-dihexadecanoyl-sn-glycero-3-phosphocholine (MNXM32122) + H2O (WATER)
Mass and charge balanced.

The same reaction in each source database:
- Rhea 40487: 1,2-dihexadecanoyl-sn-glycero-3-phosphocholine + H2O = 2-hexadecanoyl-sn-glycero-3-phosphocholine + hexadecanoate + H(+)
